ELOVL6 (ELOVL family member 6, elongation of long chain fatty acids (FEN1/Elo2, SUR4/Elo3-like, yeast))
Signalling relations curated in SPIKE. Organism: Homo sapiens.

- Interacts with: FANCD2 (Y2H) [PMID 12093742]; FANCC (Y2H) [PMID 12649160]